MNXR142905: 2-[(4R)-4-[(1S,2S,5R,7R,10R,11S,14R,15R)-2,15-dimethyl-5-(sulfonatooxy)tetracyclo[8.7.0.0^{2,7}.0^{11,15}]heptadecan-14-yl]pentanamido]ethane-1-sulfonate exchange

Reaction: taurolithocholate 3-sulfate (MNXM1950) [side 1] = taurolithocholate 3-sulfate (MNXM1950) [side 2]
Mass and charge balanced. Transport between compartments.
Compounds:
- taurolithocholate 3-sulfate (MNXM1950; chebi:58301), C26H43NO8S2, charge -2, SMILES C[C@H](CCC(=O)NCCS(=O)(=O)[O-])[C@H]1CC[C@H]2[C@@H]3CC[C@@H]4C[C@H](OS(=O)(=O)[O-])CC[C@]4(C)[C@H]3CC[C@]12C

The same reaction in each source database:
- BiGG EX_HC02198_e (2-[(4R)-4-[(1S,2S,5R,7R,10R,11S,14R,15R)-2,15-dimethyl-5-(sulfonatooxy)tetracyclo[8.7.0.0^{2,7}.0^{11,15}]heptadecan-14-yl]pentanamido]ethane-1-sulfonate exchange): 2-[(4R)-4-[(1S,2S,5R,7R,10R,11S,14R,15R)-2,15-dimethyl-5-(sulfonatooxy)tetracyclo[8.7.0.0^{2,7}.0^{11,15}]heptadecan-14-yl]pentanamido]ethane-1-sulfonate [model boundary] = 2-[(4R)-4-[(1S,2S,5R,7R,10R,11S,14R,15R)-2,15-dimethyl-5-(sulfonatooxy)tetracyclo[8.7.0.0^{2,7}.0^{11,15}]heptadecan-14-yl]pentanamido]ethane-1-sulfonate [extracellular]
- BiGG SK_HC02198_c (Sink for Sulfotaurolithocholate): 2-[(4R)-4-[(1S,2S,5R,7R,10R,11S,14R,15R)-2,15-dimethyl-5-(sulfonatooxy)tetracyclo[8.7.0.0^{2,7}.0^{11,15}]heptadecan-14-yl]pentanamido]ethane-1-sulfonate [model boundary] = 2-[(4R)-4-[(1S,2S,5R,7R,10R,11S,14R,15R)-2,15-dimethyl-5-(sulfonatooxy)tetracyclo[8.7.0.0^{2,7}.0^{11,15}]heptadecan-14-yl]pentanamido]ethane-1-sulfonate [cytosol]
